ARHGEF10: innate immunity interactions
Curated in InnateDB. Organism: Homo sapiens.

ARHGEF10 interacts with LYL1 (physical association; ARHGEF10 dna). chromatin immunoprecipitation array, lymphocyte, chronic myeloid leukemia cell line, PMID 18160048